ryr1a (ZFIN:ZDB-GENE-020108-2)
Organism: Danio rerio
Type: Gene Ontology causal activity model

Annotated activities:
- ryr1a acts causally upstream of or within skeletal muscle contraction [mutant phenotype: PMID 31383689]